# BMPR2+TGFBR1
Organism: Homo sapiens

Ligands in cell-cell communication lists:
GDF9 (Growth/differentiation factor 9): listed by CellPhoneDB (via LIANA), ICELLNET (via LIANA), LIANA consensus, OmniPath ligrecextra; PMID 1468485, 12135884